At2g30550 (Phospholipase A1-Igamma2, chloroplastic, Q3EBR6, 1), Arabidopsis thaliana

Lipid metabolism enzyme curated in SwissLipids (SLP:000001920). Curated reactions: 3.

- 1,2-dihexadecanoyl-sn-glycero-3-phosphocholine + H2O => H+ + hexadecanoate + 2-hexadecanoyl-sn-glycero-3-phosphocholine [RHEA:40488]
- 1 H2O + 1 1,2-diacyl-3-beta-D-galactosyl-sn-glycerol => 1 Fatty acids + 1 H+ + 1 an acyl-3-O-(beta-D-galactosyl)-sn-glycerol [RHEA:57085]
- 1,2-diacyl-3-O-[α-D-galactosyl-(1→6)-β-D-galactosyl]-sn-glycerol + H2O => a fatty acid + acyl-3-O-[α-D-galactosyl-(1→6)-β-D-galactosyl]-sn-glycerol + H+ [RHEA:48373]